Pathway figure: Novel N-Arylpyridone Compound Alleviates the Inflammatory and Fibrotic Reaction of Silicosis by Inhibiting the ASK1-p38 Pathway and Regulating Macrophage Polarization
Paper: A Novel N-Arylpyridone Compound Alleviates the Inflammatory and Fibrotic Reaction of Silicosis by Inhibiting the ASK1-p38 Pathway and Regulating Macrophage Polarization. Mingming Fan, et al. Front Pharmacol. 2022;13:848435. PMC8983992, F10

Caption: Ideograph of AKEX0011’s therapeutic effects. AKEX0011 alleviated the inflammatory and fibrotic reactions of silicosis through the following mechanisms (A) Apoptosis: AKEX0011 reduced silica-induced apoptosis and alleviated the inflammatory cascade caused by apoptosis, which ultimately reduced the extent of silicosis. (B) ASK1-p38 MAPK signaling pathway: silica can induce inflammation and fibrosis by activation of the ASK1-p38 MAPK signaling pathway. AKEX0011 ameliorated inflammation and fibrosis by inhibition of the activation of the p38 signaling pathway. (C) Macrophage polarization: In the pathophysiology of silicosis, the macrophage polarization disorder occupies an important position. AKEX0011 reduced macrophage polarization through suppressing NF-κB and PPAR-γ pathways.
